One subsystem of Salb-GEM, a genome-scale metabolic model of Streptomyces albus J1074: 7 reactions and 8 genes.
The model file names no subsystems; reactions are grouped by the subsystem or pathway that their identifiers have in BiGG, VMH, KEGG or MetaCyc, so a group may be only a fragment of its pathway.

1. Isocitrate lyase, EC 4.1.3.1
   Isocitrate ⇌ Glyoxylate + Succinate  (cytoplasm)
   Genes: XNR_3159
   Note: Included by getModelFromHomology

2. malate synthase, EC 2.3.3.9
   Acetyl-CoA + Glyoxylate + H2O → CoA + H+ + L-Malate  (cytoplasm)
   Genes: XNR_0145 or XNR_0572 or XNR_3160
   Note: Included by getModelFromHomology

3. malic enzyme (NAD), EC 1.1.1.38
   L-Malate + NAD+ → CO2 + NADH + Pyruvate  (cytoplasm)
   Genes: XNR_1538 or XNR_1845
   Note: Included by getModelFromHomology

4. malic enzyme (NADP), EC 1.1.1.40
   L-Malate + NADP+ → CO2 + NADPH + Pyruvate  (cytoplasm)
   Genes: XNR_1538 or XNR_1845
   Note: Included by getModelFromHomology

5. inorganic diphosphatase, EC 3.6.1.1
   H2O + Diphosphate → H+ + 2 Phosphate  (cytoplasm)
   Genes: XNR_3425
   Note: Included by getModelFromHomology

6. phosphoenolpyruvate carboxylase, EC 4.1.1.31
   CO2 + H2O + Phosphoenolpyruvate → H+ + Oxaloacetate + Phosphate  (cytoplasm)
   Genes: XNR_2069
   Note: Included by getModelFromHomology

7. Phosphoenolpyruvate carboxykinase (ATP), EC 4.1.1.49
   ATP + Oxaloacetate → ADP + CO2 + Phosphoenolpyruvate  (cytoplasm)
   Note: Included for functional fructose metabolism

Genes: XNR_3159, XNR_0145, XNR_0572, XNR_3160, XNR_1538, XNR_1845, XNR_3425, XNR_2069

Subsystem: Anaplerotic Reactions